# transcriptional regulator MetR (metR, PA3587)

Organism: Pseudomonas aeruginosa PAO1
Location: Cytoplasmic
General function: regulation of transcription, DNA-templated
Specific function: sequence-specific DNA binding transcription factor activity